a menaquinol + nitrate = a menaquinone + nitrite + H2O
Rhea reaction RHEA:29127

Participants:
- a menaquinol: POLYMER:9539; formula C11H10O2(C5H8)n, charge (0)(0)n; polymer of CHEBI:18151
- nitrate: CHEBI:17632; formula NO3, charge -1; SMILES O=[N+]([O-])[O-]
- a menaquinone: POLYMER:9537; formula C11H8O2(C5H8)n, charge (0)(0)n; polymer of CHEBI:16374
- nitrite: CHEBI:16301; formula NO2, charge -1; SMILES O=N[O-]
- H2O [water]: CHEBI:15377; formula H2O, charge 0; SMILES O
Status: approved, chemically balanced.
Gene Ontology function: GO:0160182 nitrate reductase (quinone) activity
Cross-references: EcoCyc RXN-16471; MetaCyc RXN-16471
Specific form of: nitrate + a quinol = a quinone + nitrite + H2O (RHEA:56144)
General form of 1 reaction(s):
- menaquinol-8 + nitrate = menaquinone-8 + nitrite + H2O (RHEA:29131)

Literature: PMID:14674886
